4-Hydroxycyclophosphamide (cpd04804) in ModelSEED biochemistry

formula C7H15Cl2N2O3P, charge 0, mass 276.0; SMILES O=P1(N(CCCl)CCCl)NC(O)CCO1; InChIKey RANONBLIHMVXAJ-UHFFFAOYSA-N

KEGG C07643

Formed in:
- NADPH + O2 + H+ + Cyclophosphamide anhydrous => H2O + NADP + 4-Hydroxycyclophosphamide (rxn11803, EC 1.14.14.1)
- NADPH + O2 + H+ + Cyclophosphamide anhydrous <=> H2O + NADP + 4-Hydroxycyclophosphamide (rxn34323)
Consumed in:
- 4-Hydroxycyclophosphamide <=> 2 H+ + 4-Ketocyclophosphamide (rxn11805, EC 1.14.14.1)
- 4-Hydroxycyclophosphamide <=> Aldophosphamide (rxn11806)